MNXR144810: Anteisobranched, N-acetyl-D-glucosamine lipoteichoic acid synthesis

Reaction: Anteisobranched, N-acetyl-D-glucosamine lipoteichoic acid (MNXM16092) = 5.28e-05 Anteisoheptadecanoyllipoteichoic acid (n=24), linked, N-acetyl-D-glucosamine (MNXM8308) + 5.31e-05 Anteisopentadecanoyllipoteichoic acid (n=24), linked, N-acetyl-D-glucosamine (MNXM8312)
Not balanced or not checked.
Compounds:
- Anteisobranched, N-acetyl-D-glucosamine lipoteichoic acid (MNXM16092; seedM:cpd16687)
- Anteisoheptadecanoyllipoteichoic acid (n=24), linked, N-acetyl-D-glucosamine (MNXM8308; seedM:cpd15768)
- Anteisopentadecanoyllipoteichoic acid (n=24), linked, N-acetyl-D-glucosamine (MNXM8312; seedM:cpd15771)

The same reaction in each source database:
- ModelSEED rxn12479 (Anteisobranched, N-acetyl-D-glucosamine lipoteichoic acid synthesis): 5.28e-05 Anteisoheptadecanoyllipoteichoic acid (n=24), linked, N-acetyl-D-glucosamine + 5.31e-05 Anteisopentadecanoyllipoteichoic acid (n=24), linked, N-acetyl-D-glucosamine = Anteisobranched, N-acetyl-D-glucosamine lipoteichoic acid
